Arabidopsis thaliana: enzymatic reactions outside pathways, EC 1.11

Source: AraCyc

Reactions:
- an organic molecule + chloride + hydrogen peroxide + H+ => an organochlorine compound + 2 H2O (EC 1.11.1.10; CHLORIDE-PEROXIDASE-RXN)
   enzyme: chloride peroxidase, encoded by AT5G38360.1; evidence: computational
- 2 [protein]-L-cysteine + an organic hydroperoxide <=> a protein disulfide + H2O + an alcohol (EC 1.11.1.15; 1.11.1.15-RXN)
   enzyme: peroxiredoxin, encoded by AT3G06050.1, AT1G60740.1, AT1G48130.1, AT1G65970.1, AT1G65980.1, AT4G10740.1, AT1G65990.1, AT3G22421.1; evidence: computational
   enzyme: Peroxiredoxin, encoded by AT1G21350.5; evidence: computational
   enzyme: peroxiredoxin, encoded by AT5G06290.1, AT3G11630.1; evidence: experimental, PMID 12529539
   enzyme: peroxiredoxin, encoded by AT3G52960.1; evidence: computational, experimental, PMID 15465053
   enzyme: peroxiredoxin, encoded by AT3G26060.2; evidence: experimental, PMID 16507087
- an organic molecule + an organic hydroperoxide <=> 2 alcohol (EC 1.11.2.3; RXN-11819)
   enzyme: plant seed peroxygenase, encoded by AT5G29560.1, AT2G33380.1, AT5G55240.1, AT1G70670.1, AT1G70680.1, AT4G26740.1, AT1G23250.1; evidence: computational
   enzyme: peroxygenase, encoded by AT1G23240.4; evidence: computational
- H+ + hydrogen peroxide + L-ascorbate <=> 2 H2O + L-dehydro-ascorbate (EC 1.11.1.11; L-ASCORBATE-PEROXIDASE-RXN)
   enzyme: L-ascorbate peroxidase, encoded by APX1 (AT1G07890.3); located in cytosol; evidence: author statement, computational, experimental, PMID 9291097, 15608336
   enzyme: L-ascorbate peroxidase, encoded by AT3G09640.1; evidence: author statement, computational, PMID 9144965
   enzyme: AT1G07890.1, encoded by AT1G07890.1
- 2 phenolic donor + hydrogen peroxide => 2 phenoxyl radical of a phenolic donor + 2 H2O (EC 1.11.1.7; PEROXID-RXN)
   enzyme: peroxidase, encoded by AT3G49110.1, AT3G49120.1; evidence: computational, experimental, PMID 16889645
   enzyme: peroxidase, encoded by AT3G28200.1, AT5G24070.1, AT2G38390.1, AT2G41480.1, AT1G30870.1, AT1G14540.1, AT5G58390.1, AT2G37130.1, AT3G42570.1, AT3G49960.1, AT2G38380.1, AT3G17070.1, AT4G30170.1, AT5G64110.1, AT2G34060.1, AT5G05340.1, AT2G18980.1, AT3G01190.1, AT1G71695.1, AT2G22420.1, AT4G21960.1, AT4G08780.1, AT2G24800.1, AT3G32980.1, AT1G44970.1, AT1G49570.1, AT2G18150.1, AT5G19890.1, AT5G22410.1, AT5G06720.1, AT1G24110.1, AT5G67400.1, AT5G39580.1, AT5G06730.1, AT5G66390.1, AT3G03670.1, AT1G05240.1, AT1G68850.1, AT3G17790.1, AT4G17690.1, AT4G36430.1, AT3G50990.1, AT5G40150.1, AT1G34510.1, AT5G19880.1, AT2G39040.1, AT4G16270.1, AT4G31760.1, AT2G35380.1, AT5G58400.1, AT1G14550.1, AT2G18140.1, AT4G37520.1, AT2G43480.1, AT1G05250.1, AT5G42180.1, AT3G21770.1, AT5G15180.1, AT4G08770.1, AT4G11290.1, AT4G33870.1, AT5G64100.1, AT1G77100.1, AT4G37530.1, AT4G25980.1; evidence: computational
   enzyme: alkaline peroxidase, encoded by AT5G14130.2, AT4G33420.2, AT4G26010.2, AT5G17820.2; evidence: computational
   enzyme: peroxidase, encoded by AT1G05260.1; evidence: computational, experimental, PMID 0012366797
   enzyme: peroxidase, encoded by AT1G35720.1; evidence: experimental, PMID 16153598
   enzyme: peroxidase, encoded by AT5G64120.1; evidence: computational, experimental, PMID 16551688
   enzyme: peroxidase, encoded by AT5G47000.1
   enzyme: peroxidase, encoded by AT5G51890.1; evidence: author statement, computational, PMID 16446311
   enzyme: peroxidase, encoded by AT3G06050.1; evidence: experimental, PMID 15632145
   enzyme: alkaline peroxidase, encoded by PAP26 (AT5G34850.1); evidence: experimental, PMID 16963519. Note: The described activity is based on the characterization of the intracellular PAP26-V homodimeric enzyme complex [PMID 16963519]. This activity was tested with the artificial substrate luminol (5-aminophthalhydrazide) [PMID 16963519].
- a reduced electron acceptor + hydrogen peroxide <=> an oxidized electron acceptor + 2 H2O (EC 1.11.1.21; RXN-8667)
   enzyme: catalase-peroxidase, encoded by CAT3 (AT1G20620.1), CAT2 (AT4G35090.1), CAT1 (AT1G20630.1); evidence: computational
   enzyme: hydroperoxidase, encoded by AT1G20620.6; evidence: computational
